PRKAB2, protein kinase, AMP-activated, beta 2 non-catalytic subunit (Macaca mulatta)
============================================================

Lipid-related gene in the LIPID MAPS Proteome Database (LMP014689). Gene ID 699806.

Alternate names: protein kinase, AMP-activated, beta 2 non-catalytic subunit;
Map Location: chromosome:1